Stearolic acid
KEGG compound C08459
Also called: 9-Stearolic acid; 9-Octadecynoic acid; Octadec-9-ynoic acid

[Properties]
  Formula: C18H32O2
  Exact mass: 280.2402
  Mol weight: 280.44

[Classification]
  Lipids > FA  Fatty acyls > FA01 Fatty Acids and Conjugates > FA0103 Unsaturated fatty acids > Acetylenic fatty acids

[Cross-references]
  CAS: 506-24-1
  PubChem: 10652
  ChEBI: 28801
  LIPIDMAPS: LMFA01030455
  KNApSAcK: C00001293
  J-GLOBAL: J135.093E
